Participants:
- (9Z,12Z,15Z)-octadecatrienoate [α-linolenate]: CHEBI:32387; formula C18H29O2, charge -1; SMILES CC/C=C\C/C=C\C/C=C\CCCCCCCC(=O)[O-]
- O2 [dioxygen]: CHEBI:15379; formula O2, charge 0; SMILES O=O
- (9S)-hydroperoxy-(10E,12Z,15Z)-octadecatrienoate [(9S,10E,12Z,15Z)-9-hydroperoxyoctadeca-10,12,15-trienoate]: CHEBI:60962; formula C18H29O4, charge -1; SMILES CC/C=C\C/C=C\C=C\[C@H](CCCCCCCC(=O)[O-])OO
Reaction SMILES (left to right): CC/C=C\C/C=C\C/C=C\CCCCCCCC(=O)[O-].O=O>>CC/C=C\C/C=C\C=C\[C@H](CCCCCCCC(=O)[O-])OO
Status: approved, chemically balanced.

Enzymes curated in Swiss-Prot (4 proteins, 3 organisms):
- Arabidopsis thaliana (Mouse-ear cress): LOX1, Linoleate 9S-lipoxygenase 1 (Q06327; physiological direction left-to-right; experimental; PMID:18949503); LOX5, Linoleate 9S-lipoxygenase 5 (Q9LUW0; physiological direction left-to-right; experimental; PMID:18949503)
- Nakataea oryzae (Rice stem rot fungus) (Magnaporthe salvinii): Manganese lipoxygenase (P0CT92; experimental; PMID:23233731)
- Pyricularia oryzae (strain 70-15 / ATCC MYA-4617 / FGSC 8958) (Rice blast fungus) (Magnaporthe oryzae): MGG_08499, Manganese lipoxygenase (G4NAP4; experimental; PMID:26264916)

Literature: PMID:18949503, PMID:23233731, PMID:26264916

These participants make up RHEA:51248: (9Z,12Z,15Z)-octadecatrienoate + O2 = (9S)-hydroperoxy-(10E,12Z,15Z)-octadecatrienoate
Cross-references: MetaCyc RXN-8497
